A compound

## Properties
  Formula: C3H6ClNO2
  Exact mass: 123.0087
  Mol weight: 123.54

## Reactions
  this compound + H2O <=> Pyruvate + Hydrochloric acid + Ammonia (R01031, EC 4.5.1.2)

This compound is 3-Chloro-D-alanine.
KEGG compound C02634

## Cross-references
  PubChem: 5614
  ChEBI: 17092
  PDB-CCD: C2N[PDBj]
  J-GLOBAL: J40.080G
